MNXR200986: reaction in the MetaNetX namespace

Reaction: 1',3'-bis-[1-acyl-sn-glycero-3-phospho]-glycerol + a cardiolipin = 2 1'-[1,2-diacyl-sn-glycero-3-phospho],3'-[1-acyl-sn-glycero-3-phospho]-glycerol
Mass and charge balanced.
Compounds:
- 1',3'-bis-[1-acyl-sn-glycero-3-phospho]-glycerol (MNXM1621; chebi:75137), C11H18O15P2*2, charge -2, SMILES [*]C(=O)OC[C@@H](O)COP(=O)([O-])OCC(O)COP(=O)([O-])OC[C@H](O)COC([*])=O
- a cardiolipin (MNXM731149; chebi:62237), C13H16O17P2*4, charge -2, SMILES [*]C(=O)OC[C@H](COP(=O)([O-])OCC(O)COP(=O)([O-])OC[C@@H](COC([*])=O)OC([*])=O)OC([*])=O
- 1'-[1,2-diacyl-sn-glycero-3-phospho],3'-[1-acyl-sn-glycero-3-phospho]-glycerol (MNXM733508; chebi:64743), C12H17O16P2*3, charge -2, SMILES [*]C(=O)OC[C@@H](O)COP(=O)([O-])OCC(O)COP(=O)([O-])OC[C@@H](COC([*])=O)OC([*])=O

The same reaction in each source database:
- Rhea 67788: 2 1'-[1,2-diacyl-sn-glycero-3-phospho],3'-[1-acyl-sn-glycero-3-phospho]-glycerol = 1',3'-bis-[1-acyl-sn-glycero-3-phospho]-glycerol + a cardiolipin
